# ARFGEF1
Type: protein
Organism: Homo sapiens
Identifier: Q9Y6D6
Protein name: Brefeldin A-inhibited guanine nucleotide-exchange protein 1

Targets:
1. ARFGEF1 up-regulates the activity of ARF1 as a guanine nucleotide exchange factor. PMID 14973189
2. ARFGEF1 up-regulates the activity of ARF3 as a guanine nucleotide exchange factor. PMID 14973189